Relations of Homo sapiens VMA21 in Comparative Toxicogenomics Database, through Pathway Commons

VMA21 is affected by 17beta-estradiol [PMID 23019147]; 2,3,7,8-tetrachlorodibenzodioxine [PMID 22574217]; N(alpha)-methyl-L-tryptophan [PMID 31054353]; acrolein [PMID 32699268]; all-trans-retinoic acid [PMID 33167477]; alpha-pinene [PMID 32699268]; atrazine [PMID 22378314]; benzo[a]pyrene [PMID 27901495]; cadmium atom [PMID 35301059]; copper(II) sulfate [PMID 19549813]; ethanol [PMID 28986285]; ivermectin [PMID 32959892]; methylmercury chloride [PMID 28001369]; ozone [PMID 32699268, 35430440]; volatile organic compound [PMID 32699268].